Selenocysteinyl-tRNA(Sec) biosynthesis in Akkermansia muciniphila (strain ATCC BAA-835 / DSM 22959 / JCM 33894 / BCRC 81048 / CCUG 64013 / CIP 107961 / Muc)

Class: Aminoacyl-tRNA biosynthesis

Sub-pathway: L-seryl-tRNA(Sec) from L-serine and tRNA(Sec)
Step 1 of 1: Serine--tRNA ligase, gene serS (Amuc_2115), UniProt B2UPP6, EC 6.1.1.11
  tRNA(Ser) + L-serine + ATP = L-seryl-tRNA(Ser) + AMP + diphosphate + H(+) [RHEA:12292]
  tRNA(Sec) + L-serine + ATP = L-seryl-tRNA(Sec) + AMP + diphosphate + H(+) [RHEA:42580]
  Location: Cytoplasm
  Function: Catalyzes the attachment of serine to tRNA(Ser). Is also able to aminoacylate tRNA(Sec) with serine, to form the misacylated tRNA L-seryl-tRNA(Sec), which will be further converted into selenocysteinyl-tRNA(Sec).
  Evidence for the pathway: by sequence model
